methyl-beta-cyclodextrin
Caenorhabditis elegans, Comparative Toxicogenomics Database, MeSH C108732

Effects on cell and tissue processes:
- methyl-beta-cyclodextrin results in increased negative regulation of caveolin-mediated endocytosis, in Body Regions (PMID 31369748)
